# small nucleolar RNA SNORD75
KEGG ortholog K26312
Symbol: SNORD75, U75

Genes in model organisms
Homo sapiens (human): 124900542, SNORD75
Mus musculus (house mouse): Gm22489
Rattus norvegicus (rat): 120096422, 120103353
